Celsr3 (MGI:MGI:1858236)
GO-CAM causal activity model. Organism: Mus musculus.

Annotated activities:
- Celsr3 acts causally upstream of or within axonal fasciculation (occurs in biliary tract) [PMID 15778712]
- Celsr3 acts causally upstream of or within axonal fasciculation (occurs in diencephalon internal capsule) [PMID 15778712]
- Celsr3 acts causally upstream of or within regulation of protein localization [PMID 20473291]
- Celsr3 acts causally upstream of or within regulation of protein phosphorylation [PMID 24305805]
- Celsr3 acts causally upstream of or within axonal fasciculation (occurs in body region) [PMID 15778712]
- Celsr3 acts causally upstream of or within cilium assembly (occurs in ependymal cell) [PMID 20473291]
- Celsr3 acts causally upstream of or within neuron migration (occurs in hindbrain; results in movement of motor neuron) [PMID 20631168]